Fatty Acids Inhibit LAMP2-Mediated Autophagy Flux via Activating ER Stress Pathway in Alcohol-Related Liver Disease
PMC8536789

Text mining of the figure suggests these Homo sapiens genes: DGAT1, LAMP2, ATF4
